# Alanine (USP)
KEGG drug D00012
Also called: L-Alanine (JP18)

[Properties]
Formula: C3H7NO2
Exact mass: 89.0477
Mol weight: 89.09

[Efficacy]
Supplement (alanine)

[Classification]
Risk category of Japanese OTC drugs > Third-class OTC drugs > Inorganic and organic chemicals > L-Alanine
Drugs listed in the Japanese Pharmacopoeia > Chemicals

[Comment]
Same as: C00041

[Cross-references]
CAS: 56-41-7
PubChem: 7847080
PDB-CCD: ALA[PDBj]
LigandBox: D00012
NIKKAJI: J9.168E
